thiol sulfotransferase
Rhea reaction RHEA:14637

Enzyme classification: EC 2.8.2.16, thiol sulfotransferase
Equation: a thiol + 3'-phosphoadenylyl sulfate = S-alkyl thiosulfate + adenosine 3',5'-bisphosphate + H(+)
Participants:
- a thiol [thiol]: CHEBI:29256; formula HSR, charge 0; SMILES *S
- 3'-phosphoadenylyl sulfate [3'-phosphonato-5'-adenylyl sulfate(4−)]: CHEBI:58339; formula C10H11N5O13P2S, charge -4; SMILES Nc1ncnc2c1ncn2[C@@H]1O[C@H](COP(=O)([O-])OS(=O)(=O)[O-])[C@@H](OP(=O)([O-])[O-])[C@H]1O
- S-alkyl thiosulfate [S-alkyl thiosulfate anion]: CHEBI:58619; formula O3S2R, charge -1; SMILES [1*]SS(=O)(=O)[O-]
- adenosine 3',5'-bisphosphate [adenosine 3',5'-bismonophosphate(4−)]: CHEBI:58343; formula C10H11N5O10P2, charge -4; SMILES Nc1ncnc2c1ncn2[C@@H]1O[C@H](COP(=O)([O-])[O-])[C@@H](OP(=O)([O-])[O-])[C@H]1O
- H(+) [hydron]: CHEBI:15378; formula H, charge 1; SMILES [H+]
Reaction SMILES (left to right): *S.NC1=NC=NC2=C1N=CN2[C@@H]1O[C@H](COP(=O)([O-])OS(=O)(=O)[O-])[C@@H](OP(=O)([O-])[O-])[C@H]1O>>[1*]SS(=O)(=O)[O-].NC1=NC=NC2=C1N=CN2[C@@H]1O[C@H](COP(=O)([O-])[O-])[C@@H](OP(=O)([O-])[O-])[C@H]1O.[H+]
Status: approved, chemically balanced.
Gene Ontology function: GO:0033870 thiol sulfotransferase activity
Cross-references: MetaCyc THIOL-SULFOTRANSFERASE-RXN; KEGG R01236

Literature: PMID:24424637
